Plasmalogens, platelet-activating factor and beyond – Ether lipids in signaling and neurodegeneration
Plasmalogens, platelet-activating factor and beyond – Ether lipids in signaling and neurodegeneration. Fabian Dorninger, et al. Neurobiol Dis. ;145:105061-105061. PMC7116601, Fig. 1

The crucial steps of ether lipid biosynthesis take place in peroxisomes, which are in close interaction with other organelles via various recently identified contact sites (reviewed in ()). Accordingly, multiple factors may influence the synthesis and levels of ether lipids in such a complex environment: The production of fatty alcohols from fatty acyl-CoA for generation of the ether bond has been proposed as rate-limiting step for ether lipid biosynthesis (). Accordingly, substrate availability and activity of FAR1 are essential regulators of the whole pathway (1). Owing to the localization of the enzymes carrying out the initial steps, ether lipid biosynthesis critically depends on peroxisome biogenesis and proliferation (2), processes which themselves are subject to regulation by multiple factors. Polymorphisms and mutations in biosynthetic enzymes can have a dramatic impact on ether lipid levels (3). Based on current knowledge, contact sites may be crucial for the exchange of ether lipid precursors between organelles (4). For example, tethering to the ER was shown to be required for maintenance of plasmalogen levels () and is influenced by cellular oxidative stress and other factors. After exiting the peroxisome by an unknown mechanism (indicated by a question mark), further enzymatic modification of the ether lipid precursor is accomplished at the ER or in the cytosol, thus producing the wide range of different ether lipid species. These are continuously exposed to remodeling (e.g. by phospholipases) or catabolic steps (5). Apart from endogenous biosynthesis, ether lipids can, to a lesser extent, also be derived from dietary sources (6).AADHAPR, acyl/alkyl-DHAP reductase; ADHAPS, alkyl-DHAP synthase; DHAP, dihydroxyacetone phosphate; DHAPAT, DHAP acyltransferase; FAR, fatty acyl-CoA reductase.

Possible Homo sapiens genes, matched automatically to the figure's text: FAR1, GNPAT, AGPS
